Protein: CHRM2 (cholinergic receptor muscarinic 2)
Species: Homo sapiens
Database: PhosphoSitePlus regulatory sites
Protein type: GPCR, family 1; Membrane protein, integral; Membrane protein, multi-pass; Receptor, GPCR
UniProt: P08172

Modified sites with a known effect (10):
- Y177 phosphorylation: TVEDGECyIQFFSNA | domain 7tm_1 | function: molecular association, regulation; protein conformation | PMID 17525129; 18723515
- S286 phosphorylation: EKESSNDsTSVSAVA | domain 7tm_1 | function: receptor internalization, altered | note: Mutation of S286 T287 S288 S290 to A caused a faster rate and a greater extent of receptor internalization after agonist stimulation (transients only, not observed in stables).  Mutation of all 8 sites prevented internalization (in both transients and stables). | PMID 9162044
- T287 phosphorylation: KESSNDStSVSAVAS | domain 7tm_1 | function: receptor internalization, altered | note: Mutation of S286 T287 S288 S290 to A caused a faster rate and a greater extent of receptor internalization after agonist stimulation (transients only, not observed in stables).  Mutation of all 8 sites prevented internalization (in both transients and stables). | PMID 9162044
- S288 phosphorylation: ESSNDSTsVSAVASN | domain 7tm_1 | function: receptor internalization, altered | note: Mutation of S286 T287 S288 S290 to A caused a faster rate and a greater extent of receptor internalization after agonist stimulation (transients only, not observed in stables).  Mutation of all 8 sites prevented internalization (in both transients and stables). | PMID 9162044
- S290 phosphorylation: SNDSTSVsAVASNMR | domain 7tm_1 | function: receptor internalization, altered | note: Mutation of S286 T287 S288 S290 to A caused a faster rate and a greater extent of receptor internalization after agonist stimulation (transients only, not observed in stables).  Mutation of all 8 sites prevented internalization (in both transients and stables). | PMID 9162044
- T307 phosphorylation: EITQDENtVSTSLGH | domain 7tm_1 | function: receptor desensitization, altered; receptor internalization, altered | note: Mutation of 4 S/T to A eliminates receptor desensitization in response to carbachol treatment (as measured by isoproterenol-stimulated cAMP production after pretreatment with carbachol).; Mutation of S286 T287 S288 S290 to A caused a faster rate and a greater extent of receptor internalization after agonist stimulation (transients only, not observed in stables).  Mutation of all 8 sites prevented internalization (in both transients and stables). | PMID 9162044
- S309 phosphorylation: TQDENTVsTSLGHSK | domain 7tm_1 | function: receptor desensitization, altered; receptor internalization, altered | note: Mutation of 4 S/T to A eliminates receptor desensitization in response to carbachol treatment (as measured by isoproterenol-stimulated cAMP production after pretreatment with carbachol).; Mutation of S286 T287 S288 S290 to A caused a faster rate and a greater extent of receptor internalization after agonist stimulation (transients only, not observed in stables).  Mutation of all 8 sites prevented internalization (in both transients and stables). | PMID 9162044
- T310 phosphorylation: QDENTVStSLGHSKD | domain 7tm_1 | function: receptor desensitization, altered; receptor internalization, altered | note: Mutation of 4 S/T to A eliminates receptor desensitization in response to carbachol treatment (as measured by isoproterenol-stimulated cAMP production after pretreatment with carbachol).; Mutation of S286 T287 S288 S290 to A caused a faster rate and a greater extent of receptor internalization after agonist stimulation (transients only, not observed in stables).  Mutation of all 8 sites prevented internalization (in both transients and stables). | PMID 9162044
- S311 phosphorylation: DENTVSTsLGHSKDE | domain 7tm_1 | function: receptor desensitization, altered; receptor internalization, altered | note: Mutation of 4 S/T to A eliminates receptor desensitization in response to carbachol treatment (as measured by isoproterenol-stimulated cAMP production after pretreatment with carbachol).; Mutation of S286 T287 S288 S290 to A caused a faster rate and a greater extent of receptor internalization after agonist stimulation (transients only, not observed in stables).  Mutation of all 8 sites prevented internalization (in both transients and stables). | PMID 9162044
- T423 phosphorylation: CIPNTVWtIGYWLCY | domain 7tm_1 | function: molecular association, regulation | PMID 17525129
